RHEA:65424: AMP(in) + NAD(+)(out) = AMP(out) + NAD(+)(in)

Left side:
- AMP [adenosine 5'-monophosphate(2−)] (inside): CHEBI:456215; formula C10H12N5O7P, charge -2; SMILES Nc1ncnc2c1ncn2[C@@H]1O[C@H](COP(=O)([O-])[O-])[C@@H](O)[C@H]1O
- NAD(+) [NAD(1−)] (outside): CHEBI:57540; formula C21H26N7O14P2, charge -1; SMILES NC(=O)c1ccc[n+]([C@@H]2O[C@H](COP(=O)([O-])OP(=O)([O-])OC[C@H]3O[C@@H](n4cnc5c(N)ncnc54)[C@H](O)[C@@H]3O)[C@@H](O)[C@H]2O)c1
Right side:
- AMP [adenosine 5'-monophosphate(2−)] (outside): CHEBI:456215; formula C10H12N5O7P, charge -2; SMILES Nc1ncnc2c1ncn2[C@@H]1O[C@H](COP(=O)([O-])[O-])[C@@H](O)[C@H]1O
- NAD(+) [NAD(1−)] (inside): CHEBI:57540; formula C21H26N7O14P2, charge -1; SMILES NC(=O)c1ccc[n+]([C@@H]2O[C@H](COP(=O)([O-])OP(=O)([O-])OC[C@H]3O[C@@H](n4cnc5c(N)ncnc54)[C@H](O)[C@@H]3O)[C@@H](O)[C@H]2O)c1
Reaction SMILES (left to right): NC1=NC=NC2=C1N=CN2[C@@H]1O[C@H](COP(=O)([O-])[O-])[C@@H](O)[C@H]1O.NC(=O)C1=CC=C[N+]([C@@H]2O[C@H](COP(=O)([O-])OP(=O)([O-])OC[C@H]3O[C@@H](N4C=NC5=C4N=CN=C5N)[C@H](O)[C@@H]3O)[C@@H](O)[C@H]2O)=C1>>NC1=NC=NC2=C1N=CN2[C@@H]1O[C@H](COP(=O)([O-])[O-])[C@@H](O)[C@H]1O.NC(=O)C1=CC=C[N+]([C@@H]2O[C@H](COP(=O)([O-])OP(=O)([O-])OC[C@H]3O[C@@H](N4C=NC5=C4N=CN=C5N)[C@H](O)[C@@H]3O)[C@@H](O)[C@H]2O)=C1
Status: approved, transport across a membrane, chemically balanced.

Enzymes curated in Swiss-Prot (4 proteins, 3 organisms):
- Homo sapiens (Human): SLC25A17, Peroxisomal membrane protein PMP34 (O43808; experimental; PMID:22185573)
- Saccharomyces cerevisiae (strain ATCC 204508 / S288c) (Baker's yeast): YEA6, Mitochondrial nicotinamide adenine dinucleotide transporter 2 (P39953; physiological direction left-to-right; experimental; PMID:16291748); YIA6, Mitochondrial nicotinamide adenine dinucleotide transporter 1 (P40556; physiological direction left-to-right; experimental; PMID:16291748)
- Mus musculus (Mouse): Slc25a17, Peroxisomal membrane protein PMP34 (O70579; by similarity)

Literature: PMID:16291748, PMID:22185573
